Inferred motif
Organism: Homo sapiens
Source: Lambert2018, tf assessment

Members (104):
1. AHRR, ARID3B, ARID3C, ASCL3, ASCL4, ASCL5, ATOH8, BMAL2, BNC1, BNC2, CREBL2, CREBZF, DBX1, DBX2, DEAF1, DPF3, FEZF2, FOXB2, FOXD4, FOXD4L1, FOXD4L3, FOXD4L5, FOXD4L6, FOXE3, FOXI2, FOXI3, FOXK2, FOXP4, FOXS1, HELT, HES3, HES4, HEYL, HHEX, HIF3A, HIVEP3, HMG20B, IKZF4, IKZF5, IRX6, JRKL, LIN28A, LIN54, LYL1, MLXIP, MXD1, MXD3, MXD4, MYCL, MYT1L
2. NAIF1, NEUROD4, NEUROD6, NEUROG3, NKX2-6, NPAS1, NPAS3, NPAS4, NR1H3, PRDM16, PROX2, RBPJL, RFX6, RHOXF2B, SALL1, SALL4, SATB2, SCX, SEBOX, SIM1, SIM2, SP6, ST18, TAL2, TBPL2, TBX10, TCF15, TCF23, TCF24, TERF2, TFDP2, TFDP3, TIGD2, TIGD6, TRERF1, YBX2, ZBED6, ZBTB34, ZEB2, ZFHX4, ZFP2, ZFP30, ZFY, ZNF117, ZNF652, ZNF664, ZNF679, ZNF691, ZNF697, ZNF705A
3. ZNF705B, ZNF705D, ZNF852, ZSCAN10